LINC00550 (Homo sapiens): relations recorded in Comparative Toxicogenomics Database

LINC00550 is affected by sodium arsenite [PMID 25879800].